# hsa-miR-4761-3p

Organism: Homo sapiens
Source: miRTarBase
Content: experimentally tested microRNA to target interactions; genes are those of the organism named

Weak evidence from HITS-CLIP, PMID 19536157 (1):
- MAPK1 (mitogen-activated protein kinase 1)

Weak evidence from HITS-CLIP, PMID 23313552 (2):
ZNF594, CEMIP2

Weak evidence from HITS-CLIP, PMID 23824327 (1):
SSTR3

Weak evidence from HITS-CLIP, PMID 27418678 (1):
SH3TC2

Weak evidence from PAR-CLIP, PMID 20371350 (3):
OGT, SESN3, ZNF322P1

Weak evidence from PAR-CLIP, PMID 21572407 (3):
- SH3GLB1 (SH3 domain containing GRB2 like, endophilin B1)
- ZMAT4 (zinc finger matrin-type 4)
- PPP1R12A (protein phosphatase 1 regulatory subunit 12A)

Weak evidence from PAR-CLIP, PMID 22012620 (3):
BRD7, MTUS2, TRIM71

Weak evidence from PAR-CLIP, PMID 22100165 (1):
- JADE2 (jade family PHD finger 2)

Weak evidence from PAR-CLIP, PMID 23446348 (6):
ARPP19 EVX1 ID2 NABP1 SMUG1 ZNF223

Weak evidence from PAR-CLIP, PMID 23592263 (9):
- TM9SF1 (transmembrane 9 superfamily member 1)
- POTEG (POTE ankyrin domain family member G)
- TAGLN2 (transgelin 2)
- MARK2 (microtubule affinity regulating kinase 2)
- DNM2 (dynamin 2)
- POTEM (POTE ankyrin domain family member M)
- ENTPD7 (ectonucleoside triphosphate diphosphohydrolase 7)
- CTDSPL2 (CTD small phosphatase like 2)
- ATP6V0A2 (ATPase H+ transporting V0 subunit a2)

Weak evidence from PAR-CLIP, PMID 23708386 (1):
IFFO2

Weak evidence from PAR-CLIP, PMID 24398324 (4):
- BTG2 (BTG anti-proliferation factor 2)
- CCNL1 (cyclin L1)
- RAB25 (RAB25, member RAS oncogene family)
- ZNF281 (zinc finger protein 281)

Weak evidence from PAR-CLIP, PMID 26701625 (6):
- WDR45B (WD repeat domain 45B)
- MAZ (MYC associated zinc finger protein)
- HNRNPU (heterogeneous nuclear ribonucleoprotein U)
- MIDN (midnolin)
- RHOG (ras homolog family member G)
- ZNF460 (zinc finger protein 460)

Weak evidence from PAR-CLIP, PMID 27292025 (3):
- MDK (midkine)
- MCFD2 (multiple coagulation factor deficiency 2, ER cargo receptor complex subunit)
- RUBCNL (rubicon like autophagy enhancer)
